Peptidyl-diphthamide biosynthesis in Halobacterium salinarum (strain ATCC 700922 / JCM 11081 / NRC-1) (Halobacterium halobium)

Class: Protein modification

Member: Diphthine synthase, gene dphB (VNG_1118G), UniProt Q9HQK6, EC 2.1.1.98
  2-[(3S)-amino-3-carboxypropyl]-L-histidyl-[translation elongation factor 2] + 3 S-adenosyl-L-methionine = diphthine-[translation elongation factor 2] + 3 S-adenosyl-L-homocysteine + 3 H(+) [RHEA:36415]
  Function: S-adenosyl-L-methionine-dependent methyltransferase that catalyzes the trimethylation of the amino group of the modified target histidine residue in translation elongation factor 2 (EF-2), to form an intermediate called diphthine. The three successive methylation reactions represent the second step of diphthamide biosynthesis.
  Evidence for the pathway: by sequence model
